Kinase or kinase group: RET (ret proto-oncogene)
Species: Homo sapiens
Database: Phospho.ELM

Substrates and sites (2):
- PDPK1 (3-phosphoinositide dependent protein kinase 1): Y9 MARTTSQLYDAVPIQSSVV; PMID 12738763
- RET (ret proto-oncogene): Y687 RRPAQAFPVSYSSSGARRPSL; Y806 QDGPLLLIVEYAKYGSLRGFL; Y809 PLLLIVEYAKYGSLRGFLRES; Y826 LRESRKVGPGYLGSGGSRNSS; Y900 ISDFGLSRDVYEEDSYVKRSQ; Y905 LSRDVYEEDSYVKRSQGRIPV; Y981 ERPDNCSEEMYRLMLQCWKQE; Y1015 LEKMMVKRRDYLDLAASTPSD; Y1029 AASTPSDSLIYDDGLSEEETP; Y1062 LPSTWIENKLYGMSDPNWPGE; Y1090 ADGTNTGFPRYPNDSVYANWM; Y1096 GFPRYPNDSVYANWMLSPSAA; PMID 11470823, 8621380, 14711813, 14766744, 14981541
